EC 1.14.13.2: 4-hydroxybenzoate 3-monooxygenase (BRENDA) (part 3 of 4)

Protein in Rhodococcus opacus: 557, 420, and 1G [Jadan 2001]
Substrates and products in Rhodococcus opacus: 4-hydroxybenzoate + NADH + O2 -> protocatechuate + NAD+ + H2O [Jadan 2001]; 4-hydroxybenzoate + NADPH + O2 -> protocatechuate + NADP+ + H2O [Jadan 2001]
Cofactors in Rhodococcus opacus: FAD (Km for strain 557: 190 nM) [Jadan 2001]; FAD (Km for strain 420: 220 nM) [Jadan 2001]; FAD (Km for strain IG: 185 nM) [Jadan 2001]; NADH [Jadan 2001]; NADPH [Jadan 2001]
KM in Rhodococcus opacus: 0.003 mM for 4-hydroxybenzoate (strain 557) [Jadan 2001]; 0.0079 mM for 4-hydroxybenzoate (strain IG) [Jadan 2001]; 0.0081 mM for 4-hydroxybenzoate (strain 420) [Jadan 2001]; 0.0122 mM for NADH (strain 557) [Jadan 2001]; 0.0195 mM for NADH (strain IG) [Jadan 2001]; 0.02 mM for NADH (strain 420) [Jadan 2001]; 0.0238 mM for NADPH (strain IG) [Jadan 2001]; 0.0335 mM for NADPH (strain 557) [Jadan 2001]; 0.0658 mM for NADPH (strain 420) [Jadan 2001]
Subunits in Rhodococcus opacus: tetramer (4 * 46000, strain 557, SDS-PAGE) [Jadan 2001]; tetramer (4 * 47500, strain 420, SDS-PAGE) [Jadan 2001]; tetramer (4 * 51000, strain IG, SDS-PAGE) [Jadan 2001]
Molecular weight in Rhodococcus opacus: 46000 Da (4 * 46000, strain 557, SDS-PAGE) [Jadan 2001]; 47500 Da (4 * 47500, strain 420, SDS-PAGE) [Jadan 2001]; 51000 Da (4 * 51000, strain IG, SDS-PAGE) [Jadan 2001]
pH optimum in Rhodococcus opacus: 7.2 (strain 400 and 557) [Jadan 2001]; 7.4 (strain IG) [Jadan 2001]
pH stability in Rhodococcus opacus: 9-9.5 (optimal stability) [Jadan 2001]
Thermal stability in Rhodococcus opacus: 50 °C (50% loss of activity after 9 min, strain IG) [Jadan 2001]; 50 °C (50% loss of activity after 45 min, strain 557) [Jadan 2001]; 50 °C (50% loss of activity after 15 min, strain 420) [Jadan 2001]
Stability in Rhodococcus opacus: enzyme rapidly loses activity in dilute solutions, below 2 mg/ml, without stabilizer [Jadan 2001]

Protein in Moraxella sp.: studied in [Sterjiades 1993]
Natural substrates and products in Moraxella sp.: 4-hydroxybenzoate + NADPH + O2 -> ? (degradation of 4-hydroxybenzoate) [Sterjiades 1993]
Substrates and products in Moraxella sp.: 4-hydroxybenzoate + NADH + O2 -> protocatechuate + NAD+ + H2O [Sterjiades 1993]; 4-hydroxybenzoate + NADPH + O2 -> protocatechuate + NADP+ + H2O [Sterjiades 1993]
Cofactors in Moraxella sp.: FAD (contains 0.12 mol FAD per mol of enzyme) [Sterjiades 1993]; NADH (activity with NADH is higher than activity with NADPH) [Sterjiades 1993]; NADPH (activity with NADH is higher than activity with NADPH) [Sterjiades 1993]
Inhibitors (-) in Moraxella sp.: 3-hydroxybenzoate (2 mM, 26% inhibition) [Sterjiades 1993]; 4-hydroxy-3-nitrobenzoic acid (2 mM, 23% inhibition) [Sterjiades 1993]; 4-hydroxybenzaldehyde (2 mM, 27% inhibition) [Sterjiades 1993]; 4-hydroxybenzoate (above 0.1 mM) [Sterjiades 1993]; 4-hydroxyphenylacetic acid (2 mM, 16% inhibition) [Sterjiades 1993]; 4-nitrophenol (2 mM, 39% inhibition) [Sterjiades 1993]; benzoate (2 mM, 48% inhibition) [Sterjiades 1993]; coumaric acid (2 mM, 30% inhibition) [Sterjiades 1993]; Hg2+ (0.1 mM HgCl2, complete inhibition) [Sterjiades 1993]; PCMB (0.015 mM, more than 70% inhibition, partially restored by addition of 0.14 M 2-mercaptoethanol) [Sterjiades 1993]
KM in Moraxella sp.: 0.0095 mM for 4-hydroxybenzoate (reaction with NADH) [Sterjiades 1993]; 0.037 mM for NADH [Sterjiades 1993]
Specific activity in Moraxella sp.: 10.2 µmol/min/mg [Sterjiades 1993]
Subunits in Moraxella sp.: dimer (2 * 45000, SDS-PAGE) [Sterjiades 1993]
Molecular weight in Moraxella sp.: 45000 Da (2 * 45000, SDS-PAGE) [Sterjiades 1993]; 85000 Da (gel filtration) [Sterjiades 1993]
pH optimum in Moraxella sp.: 7-7.3 (reaction with NADH) [Sterjiades 1993]; 7.5-7.8 (reaction with NADPH) [Sterjiades 1993]
Thermal stability in Moraxella sp.: 52 °C (pH 7.5, 20 mM potassium phosphate buffer, 20 min, stable) [Sterjiades 1993]; 60 °C (in presence of 1 mM 4-hydroxybenzoate, 40% loss of activity after 20 min) [Sterjiades 1993]; 65 °C (1 mM 4-hydroxybenzoate, 95% loss of activity) [Sterjiades 1993]
Storage in Moraxella sp.: -70°C, 5 mM potassium phosphate, pH 7.5, 5% glycerol, stable for several months [Sterjiades 1993]

Protein in Acinetobacter calcoaceticus: studied in [Fernandez 1995]
Substrates and products in Acinetobacter calcoaceticus: 2,4-dihydroxybenzoate + NADPH + O2 -> 2,3,4-trihydroxybenzoate + 2,4,5-trihydroxybenzoate + NADP+ + H2O (3.1% of the activity with 4-hydroxybenzoate) [Fernandez 1995]; 3-Chloro-4-hydroxybenzoate + NADPH + O2 -> ? (6.5% of the activity with 4-hydroxybenzoate) [Fernandez 1995]; 4-hydroxybenzoate + NADPH + O2 -> protocatechuate + NADP+ + H2O [Fernandez 1995]
Cofactors in Acinetobacter calcoaceticus: NADPH (no activity with NADH) [Fernandez 1995]
Inhibitors (-) in Acinetobacter calcoaceticus: 2,4-Dihydroxybenzoate (competitive with 4-hydroxybenzoate) [Fernandez 1995]; 3,4-dihydroxybenzoate (competitive with 4-hydroxybenzoate) [Fernandez 1995]; 3-Chloro-4-hydroxybenzoate (mixed-type) [Fernandez 1995]; 4-Aminobenzoate (competitive) [Fernandez 1995]; 4-hydroxybenzoate (above 1 mM) [Fernandez 1995]; benzoate (competitive with 4-hydroxybenzoate) [Fernandez 1995]; Cl- (non-competitive with NADPH) [Fernandez 1995]
Ki in Acinetobacter calcoaceticus: 0.05 mM for 4-Aminobenzoate [Fernandez 1995]; 0.31 mM for 2,4-Dihydroxybenzoate [Fernandez 1995]; 0.53 mM for benzoate [Fernandez 1995]; 0.55 mM for 3,4-dihydroxybenzoate [Fernandez 1995]
KM in Acinetobacter calcoaceticus: 0.041 mM for 4-hydroxybenzoate [Fernandez 1995]; 0.18 mM for 3-Chloro-4-hydroxybenzoate [Fernandez 1995]; 0.25 mM for 2,4-Dihydroxybenzoate [Fernandez 1995]
Specific activity in Acinetobacter calcoaceticus: 38 µmol/min/mg [Fernandez 1995]
Molecular weight in Acinetobacter calcoaceticus: 89000 Da (gel filtration) [Fernandez 1995]
pH optimum in Acinetobacter calcoaceticus: 8 [Fernandez 1995]
Thermal stability in Acinetobacter calcoaceticus: 4 °C (24 h, 40% loss of activity without stabilizer, 10% loss of activity in presence of 4-hydroxybenzoate, FAD and EDTA) [Fernandez 1995]; 50 °C (10 min, 60% loss of activity, in presence of 0.1 mM 4-hydroxybenzoate the enzyme retains 80% of its activity) [Fernandez 1995]
Storage in Acinetobacter calcoaceticus: 4°C, 24 h, 40% loss of activity without stabilizer, 10% loss of activity in presence of 4-hydroxybenzoate, FAD and EDTA [Fernandez 1995]
Cloning in Acinetobacter calcoaceticus: overexpression in Escherichia coli [Fernandez 1995]
Purification in Acinetobacter calcoaceticus: recombinant enzyme [Fernandez 1995]

Protein in Pseudomonas putida: M-6; A 3.12 [Husain 1978]; pobA (Q9R9T1) [Bertani 2001]; pobA (Q88H28) [Lazar 2019a, Lazar 2019b]
Natural substrates and products in Pseudomonas putida: 4-hydroxybenzoate + NADPH + H+ + O2 -> 3,4-dihydroxybenzoate + NADP+ + H2O [Lazar 2019b]
Substrates and products in Pseudomonas putida: 4-hydroxybenzoate + NADPH + O2 -> protocatechuate + NADP+ + H2O [Husain 1978, Bertani 2001]; comparisons of substrate binding structure analysis mechanism [Lazar 2019b]
Cofactors in Pseudomonas putida: NADPH [Husain 1978, Bertani 2001, Lazar 2019b]; FAD (both subunits contain flavin adenine dinucleotide (FAD), which interacts with nicotinamide adenine dinucleotide phosphate (NADPH) and 4-hydroxybenzoate to form a ternary complex that allows the oxygenation of 4-hydroxybenzoate by the reduction of FAD, binding domain structure comparisons, overview) [Lazar 2019b]
Function in Pseudomonas putida: evolution (the PobA enzyme structure is highly conserved across various organisms. Active-site residues Tyr201, Ser212, Arg214, Tyr222 and Pro293 interact with the carboxyl and phenolic components of 4-HB and are essential for its oxidative catalysis) [Lazar 2019b]; sequence comparisons, three-dimensional enzyme structure analysis, and structure comparisons with 2-hydroxybiphenyl 3-monooxygenase (HbpA) from Pseudomonas nitroreducens and 2-methyl-3-hydroxypyridine-5-carboxylic acid oxygenase (MHPCO) from Mesorhizobium japonicum, overview. Despite having only 14% similarity in their primary sequences, pairwise structure alignments of PobA from Pseudomonas putida with HbpA from Pseudomonas nitroreducens and MHPCO from Mesorhizobium japonicum reveal local similarities between these structures. Key residues in the FAD-binding and substrate-binding sites of PobA are highly conserved spatially across the proteins from all three species. The PobA from Pseudomonas putida is structurally very similar to PobA from Pseudomonas fluorescens and from Pseudomonas aeruginosa. Key secondary-structure elements important for catalysis, such as the betaalphabeta fold, beta-sheet wall and alpha12 helix, are conserved across this expanded class of oxygenases [Lazar 2019b]; physiological function (PobA is a flavin-dependent monooxygenase that utilizes one O atom from O2 to hydroxylate 4-hydroxybenzoate, while reducing the other O atom to water) [Lazar 2019b]
Subunits in Pseudomonas putida: homodimer (2 * 43000) [Lazar 2019b]; both subunits contain flavin adenine dinucleotide (FAD), which interacts with nicotinamide adenine dinucleotide phosphate (NADPH) and 4-hydroxybenzoate to form a ternary complex that allows the oxygenation of 4-hydroxybenzoate by the reduction of FAD. Each PobA chain in the structure contains 20 beta-strands and 15 alpha-helices, secondary structure analysis, overview [Lazar 2019b]
Molecular weight in Pseudomonas putida: 44000 Da (estimated from amino acid sequence) [Bertani 2001]
Stability in Pseudomonas putida: extremely unstable, undergoing rapid inactivation unless protected by substrates and other stabilizing agents [Husain 1978]
Crystal structure in Pseudomonas putida: structure in complex with FAD. Structural comparison of p-hydroxybenzoate hydroxylase (PobA) from Pseudomonas putida, EC 1.14.13.2, 2-hydroxybiphenyl 3-monooxygenase (HbpA) from Pseudomonas nitroreducens, EC 1.14.13.44, and 2-methyl-3-hydroxypyridine-5-carboxylic acid oxygenase (MHPCO) from Mesorhizobium japonicum. The portions of the residues required for substrate and FAD binding are identical, including the betaalphabeta fold and beta-sheet wall [Lazar 2019a]; purified enzyme, sitting drop vapour diffusion method, mixing of 13.8 mg/ml protein in 100 mM Tris-HCl, pH 8.3, 5 mM 2-mercaptoethanol, and 1 mM FAD, with a reservoir solution containing 200 mM potassium thiocyanate, 100 mM bis-Tris propane, pH 6.5, and 20% w/v PEG 3350, in a 1:1 ratio, and equilibration against 0.1 ml of reservoir solution, at 19°C, X-ray diffraction structure determination and analysis at 2.2 A resolution, molecular replacement using the structure of wild-type enzyme pHBH from Pseudomonas fluorescens (PDB ID 1pbb) as a search model [Lazar 2019b]
Cloning in Pseudomonas putida: expressed in Escherichia coli [Bertani 2001]; gene pobA, cloned into the ampicillin-resistant pMCSG53 vector, which contains an N-terminal polyhistidine tag followed by the Tobacco etch virus (TEV) protease cleavage site and the start codon of the pobA gene, recombinant expression in kanamycin-resistant Escherichia coli strain BL21(DE3) [Lazar 2019b]
Purification in Pseudomonas putida: recombinant His-tagged enzyme from Escherichia coli strain BL21(DE3) by nickel affinity chromatography, tag cleavage by TEV protease, and gel filtration, followed by dialysis and ultrafiltration [Lazar 2019b]
Application in Pseudomonas putida: drug development (p-hydroxybenzoate hydroxylase (PobA) from Pseudomonas putida is a possible drug target to combat tetracycline resistance, in complex with flavin adenine dinucleotide (FAD)) [Lazar 2019b]
Names used in Pseudomonas putida: p-hydroxybenzoate hydroxylase [Bertani 2001, Lazar 2019b]; p-hydroxybenzoic acid hydroxylase [Bertani 2001]; PobA [Bertani 2001, Lazar 2019a, Lazar 2019b]; PHBH [Lazar 2019b]

Protein in Cupriavidus pinatubonensis: Q46U22 (Cupriavidus necator or Ralstonia eutropha) [Westphal 2018]
Natural substrates and products in Cupriavidus pinatubonensis: 4-hydroxybenzoate + NADPH + H+ + O2 -> 3,4-dihydroxybenzoate + NADP+ + H2O [Westphal 2018]
Cofactors in Cupriavidus pinatubonensis: FAD (the enzyme is a flavoprotein) [Westphal 2018]; no activity with NADH [Westphal 2018]; NADPH (PHBH and related enzymes lack a canonical NAD(P)H-binding domain. The enzyme PHBHCn2 is strictly dependent on NADPH and contains the NADPH-preferring sequence motif 32-EQRSPEYVLGR) [Westphal 2018]
KM in Cupriavidus pinatubonensis: 0.0264 mM for 4-hydroxybenzoate (pH 7.5, 30°C, recombinant enzyme PHBHCn2, via UV/VIS-NAD(P)H consumption determination, with NADPH) [Westphal 2018]; 0.0306 mM for 4-hydroxybenzoate (pH 7.5, 30°C, recombinant enzyme PHBHCn2, via product determination per HPLC, with NADPH) [Westphal 2018]; 0.146 mM for NADPH (pH 7.5, 30°C, recombinant enzyme PHBHCn2, via UV/VIS-NAD(P)H consumption determination) [Westphal 2018]
kcat in Cupriavidus pinatubonensis: 18 s-1 for 4-hydroxybenzoate (pH 7.5, 30°C, recombinant enzyme PHBHCn2, via UV/VIS-NAD(P)H consumption determination, with NADPH) [Westphal 2018]; 30.4 s-1 for 4-hydroxybenzoate (pH 7.5, 30°C, recombinant enzyme PHBHCn2, via product determination per HPLC, with NADPH) [Westphal 2018]; 37 s-1 for NADPH (pH 7.5, 30°C, recombinant enzyme PHBHCn2, via UV/VIS-NAD(P)H consumption determination) [Westphal 2018]
kcat/KM in Cupriavidus pinatubonensis: 253.4 mM-1 s-1 for NADPH (pH 7.5, 30°C, recombinant enzyme PHBHCn2, via UV/VIS-NAD(P)H consumption determination) [Westphal 2018]; 681.8 mM-1 s-1 for 4-hydroxybenzoate (pH 7.5, 30°C, recombinant enzyme PHBHCn2, via UV/VIS-NAD(P)H consumption determination, with NADPH) [Westphal 2018]; 993.5 mM-1 s-1 for 4-hydroxybenzoate (pH 7.5, 30°C, recombinant enzyme PHBHCn2, via product determination per HPLC, with NADPH) [Westphal 2018]
Function in Cupriavidus pinatubonensis: evolution (amino acid sequences of NADH-preferring PHBHs of putative PHBHs identified in currently available bacterial genomes, phylogenetic analysis, overview. The pyridine nucleotide coenzyme specificity of PHBH emerged through adaptive evolution, and the NADH-preferring enzymes are the older versions of PHBH. Structural comparison and distance tree analysis of group A flavoprotein monooxygenases indicates that a similar protein segment as being responsible for the pyridine nucleotide coenzyme specificity of PHBH is involved in determining the pyridine nucleotide coenzyme specificity of the other group A members. Evolutionary rate calculation. Among the actinobacterial sequences presently available, most comprise the NADH-preferring fingerprint. However, Mycobacteria have a mixed type motif, often the first or both arginine(s) of the NADH-fingerprint are present but the remaining part is lacking. In addition, many mycobacterial sequences have parts of the NADPH-preferring fingerprint, especially, x(D/E)YVL(G/S)R) [Westphal 2018]; energy profiling from enzyme protein structure is realized by means of a coarse-grained residue-level pair potential function modeling, overview [Westphal 2018]
Subunits in Cupriavidus pinatubonensis: PHBH and related enzymes lack a canonical NAD(P)H-binding domain [Westphal 2018]
pH optimum in Cupriavidus pinatubonensis: 7.5 (assay at) [Westphal 2018]
Temperature optimum in Cupriavidus pinatubonensis: 30 °C (assay at) [Westphal 2018]
Cloning in Cupriavidus pinatubonensis: gene Reut_B4006, sequence comparisons and phylogenetic analysis and tree, recombinant expression of the codon-optimized gene in Acinetobacter sp. ADP1 [Westphal 2018]
Names used in Cupriavidus pinatubonensis: p-hydroxybenzoate hydroxylase [Westphal 2018]; PHBH [Westphal 2018]; PHBHCn2 [Westphal 2018]; Reut_B4006 [Westphal 2018]

Protein in Aspergillus niger: studied in [Westphal 2021]
Reaction and mechanism in Aspergillus niger: 4-hydroxybenzoate + NADPH + H+ + O2 = 3,4-dihydroxybenzoate + NADP+ + H2O (the catalytic mechanism of PHBH from Pseudomonas species includes the reductive half-reaction, in which 4-hydroxybenzoate (4-HB) and some substrate analogues can act as effectors by stimulating the two-electron reduction of the FAD cofactor by NAD(P)H. In the oxidative half-reaction, the enzyme activates molecular oxygen through formation of a transiently stable flavin C4a-hydroperoxide and subsequently regioselectively incorporates one oxygen atom into the substrate. Based on the structural and kinetic properties of wild-type enzyme and a range of protein variants, the catalytic cycle of PHBH has been proposed to involve flavin movements in and out of the active site and opening and closure of a substrate transport channel. The C3 atom of the aromatic ring of the substrate is in close vicinity of the C4a atom of the isoalloxazine ring of FAD, which occupies the conformation. This active site configuration allows the attack of the flavin C4a-hydroperoxide oxygenation species onto the C3 atom of the substrate. The electrophilic ortho-hydroxylation reaction is stimulated by deprotonation of the phenolic moiety of 4-hydroxybenzoate, as facilitated by a water involved proton relay network that connects Tyr201 via Tyr385 and His72 with the protein surface) [Westphal 2021]
Natural substrates and products in Aspergillus niger: 4-hydroxybenzoate + NADPH + H+ + O2 -> 3,4-dihydroxybenzoate + NADP+ + H2O [Westphal 2021]
Substrates and products in Aspergillus niger: substrate binding analysis and structure, each subunit of the dimeric enzyme contains a split substrate-binding domain, overview [Westphal 2021]
Cofactors in Aspergillus niger: FAD (each subunit of the dimeric enzyme contains a split FAD-binding domain) [Westphal 2021]; NADPH [Westphal 2021]
Function in Aspergillus niger: evolution (evolutionary relationship between the NAD(P)H-dependent FAD-containing 4-hydroxybenzoate hydroxylases and phylogenetic analysis of group A FPMOs, overview) [Westphal 2021]; evolution (phylogenetic analysis shows that FAD-dependent 4-hydroxybenzoate hydroxylases reside in distinct clades of the group A flavoprotein monooxygenase (FPMO) family, indicating their separate divergence from a common ancestor. Protein homology modeling reveals that the fungal 4-hydroxybenzoate 3-hydroxylase PhhA is structurally related to phenol hydroxylase (PHHY) and 3-hydroxybenzoate 4-hydroxylase (3HB4H). 4-Hydroxybenzoate 1-hydroxylase (4HB1H) from yeast catalyzes an oxidative decarboxylation reaction and is structurally similar to 3-hydroxybenzoate 6-hydroxylase (3HB6H), salicylate hydroxylase (SALH) and 6-hydroxynicotinate 3-monooxygenase (6HNMO). Group A FPMOs are involved in the aerobic microbial catabolism of 4-hydroxybenzoate. Phylogenetic analysis and structure comparisons, detailed overview) [Westphal 2021]; metabolism (enzyme PHBH is almost exclusively found in prokaryotes, where its induction, usually as a consequence of lignin degradation, results in the regioselective formation of protocatechuate, one of the central intermediates in the global carbon cycle) [Westphal 2021]; enzyme protein homology modeling of An_PhhA using the structure file of Tc_PHHY (PDB ID 1pn0) as template, overview. Hydroxylase enzymes structure comparisons, overview [Westphal 2021]; physiological function (4-hydroxybenzoate (4-HB) is a common intermediate in lignin degradation. It is one of the aromatic acids that arise from the Calpha-Cbeta cleavage of lignin components. In aerobic bacteria, 4-HB usually is converted to the ring-fission substrate 3,4-dihydroxybenzoate (protocatechuate, PCA). This reaction is catalyzed by the NAD(P)H-dependent flavoprotein monooxygenase (FPMO) 4-hydroxybenzoate 3-hydroxylase (PHBH)) [Westphal 2021]
Expression in Aspergillus niger: up-regulated (the enzyme is induced by 4-hydroxybenzoate as carbon source) [Westphal 2021]
Subunits in Aspergillus niger: homodimer (each subunit of the dimeric enzyme contains a split FAD-binding domain and a split substrate-binding domain) [Westphal 2021]; structure modeling of the PhhA subunit, the FAD-binding domain, the FAD cofactor, the substrate-binding domain, the thioredoxin domain, and substrate 4-hydroxybenzoate, overview [Westphal 2021]
pH optimum in Aspergillus niger: 7.6 (assay at) [Westphal 2021]
Temperature optimum in Aspergillus niger: 25 °C (assay at) [Westphal 2021]
Cloning in Aspergillus niger: gene phhA, sequence comparisons and phylogenetic analysis and tree [Westphal 2021]
Names used in Aspergillus niger: 4-hydroxybenzoate 3-hydroxylase [Westphal 2021]; An_PhhA [Westphal 2021]; FAD-dependent 4-hydroxybenzoate hydroxylase [Westphal 2021]; fungal 4-hydroxybenzoate 3-hydroxylase [Westphal 2021]; PHBH [Westphal 2021]; phhA [Westphal 2021]

Protein in Delftia acidovorans: studied in [Husain 1978, Shoun 1983, Shoun 1980]
Substrates and products in Delftia acidovorans: 4-hydroxybenzoate + NADPH + O2 -> protocatechuate + NADP+ + H2O [Husain 1978, Shoun 1983, Shoun 1980]
Cofactors in Delftia acidovorans: NADPH [Husain 1978, Shoun 1983, Shoun 1980]
Inhibitors (-) in Delftia acidovorans: Cl- [Husain 1978]; I- [Husain 1978]; 4-hydroxybutyrate (92 mM, pH 8, very slight inhibition) [Shoun 1983]; acetate (92 mM, pH 8, very slight inhibition) [Shoun 1983]; Borate [Shoun 1983]; Br- (competitive with respect to NADPH; mixed type inhibition with respect to 4-hydroxybenzoate) [Shoun 1983]; citrate (92 mM, pH 8, very slight inhibition) [Shoun 1983]; Cl- (competitive with respect to NADPH; mixed type inhibition with respect to 4-hydroxybenzoate) [Shoun 1983]; F- (19 mM, weak) [Shoun 1983]; formate (92 mM, pH 8, very slight inhibition) [Shoun 1983]; fumarate (92 mM, pH 8, very slight inhibition) [Shoun 1983]; I- (competitive with respect to NADPH; mixed type inhibition with respect to 4-hydroxybenzoate) [Shoun 1983]; Maleate (92 mM, pH 8, very slight inhibition) [Shoun 1983]; N3- [Shoun 1983]; phosphate [Shoun 1983]; propionate (92 mM, pH 8, very slight inhibition) [Shoun 1983]; SO42- [Shoun 1983]; Tartrate (92 mM, pH 8, very slight inhibition) [Shoun 1983]; Phenylglyoxal (pseudo-first order kinetics, incorporation into the substrate-binding site) [Shoun 1980]

Protein in Klebsiella pneumoniae: enzyme is expressed in mutant strain MAO4, but not in wild-type strain [Suarez 1995]
Natural substrates and products in Klebsiella pneumoniae: 4-hydroxybenzoate + NADPH + O2 -> ? (enzyme is expressed at basal level, presence of 4-hydroxybenzoate enhances activity) [Suarez 1995]
Substrates and products in Klebsiella pneumoniae: 4-hydroxybenzoate + NADPH + O2 -> protocatechuate + NADP+ + H2O [Suarez 1995]; a Tyr seems to be involved in substrate activation [Suarez 1995]
Inhibitors (-) in Klebsiella pneumoniae: diethyl dicarbonate [Suarez 1995]
KM in Klebsiella pneumoniae: 0.022 mM for 4-hydroxybenzoate [Suarez 1995]; 0.025 mM for NADPH [Suarez 1995]; 0.037 mM for O2 [Suarez 1995]
Specific activity in Klebsiella pneumoniae: 5.76 µmol/min/mg [Suarez 1995]
Subunits in Klebsiella pneumoniae: dimer (2 * 40000, SDS-PAGE) [Suarez 1995]
Molecular weight in Klebsiella pneumoniae: 40000 Da (2 * 40000, SDS-PAGE) [Suarez 1995]; 80000 Da (gel filtration) [Suarez 1995]
pH optimum in Klebsiella pneumoniae: 8 [Suarez 1995]
Temperature optimum in Klebsiella pneumoniae: 25-30 °C [Suarez 1995]
Thermal stability in Klebsiella pneumoniae: 4 °C (50 mM phosphate buffer, 50 mM Tris-HCl, pH 8.0, 10% glycerol, 10 mM EDTA, loss of activity after 72 h) [Suarez 1995]; 21 °C (room temperature, without glycerol and EDTA, complete inactivation after 20 h) [Suarez 1995]
Storage in Klebsiella pneumoniae: 4°C, 50 mM phosphate buffer, 50 mM Tris-HCl, pH 8.0, 10% glycerol, 10 mM EDTA, loss of activity after 72 h [Suarez 1995]

Protein in Rhodococcus rhodnii: 135 [Jadan 2001]
Substrates and products in Rhodococcus rhodnii: 4-hydroxybenzoate + NADH + O2 -> protocatechuate + NAD+ + H2O [Jadan 2001]; 4-hydroxybenzoate + NADPH + O2 -> protocatechuate + NADP+ + H2O [Jadan 2001]
Cofactors in Rhodococcus rhodnii: FAD (Km: 225 nM) [Jadan 2001]; NADH [Jadan 2001]; NADPH [Jadan 2001]
KM in Rhodococcus rhodnii: 0.0073 mM for 4-hydroxybenzoate [Jadan 2001]; 0.0398 mM for NADH [Jadan 2001]; 0.155 mM for NADPH [Jadan 2001]
Specific activity in Rhodococcus rhodnii: 25 µmol/min/mg [Jadan 2001]
Subunits in Rhodococcus rhodnii: tetramer (4 * 48500, SDS-PAGE) [Jadan 2001]
Molecular weight in Rhodococcus rhodnii: 48500 Da (4 * 48500, SDS-PAGE) [Jadan 2001]
pH optimum in Rhodococcus rhodnii: 7.7 [Jadan 2001]
Thermal stability in Rhodococcus rhodnii: 50 °C (50% loss of activity after 180 min) [Jadan 2001]
Stability in Rhodococcus rhodnii: enzyme rapidly loses activity in dilute solutions, below 2 mg/ml, without stabilizer [Jadan 2001]

Protein in Rhodococcus rhodochrous: 172 [Jadan 2001]
Substrates and products in Rhodococcus rhodochrous: 4-hydroxybenzoate + NADH + O2 -> protocatechuate + NAD+ + H2O [Jadan 2001]; 4-hydroxybenzoate + NADPH + O2 -> protocatechuate + NADP+ + H2O [Jadan 2001]
Cofactors in Rhodococcus rhodochrous: FAD (Km: 420 nM) [Jadan 2001]; NADH [Jadan 2001]; NADPH [Jadan 2001]
KM in Rhodococcus rhodochrous: 0.0072 mM for 4-hydroxybenzoate [Jadan 2001]; 0.0167 mM for NADH [Jadan 2001]; 0.0226 mM for NADPH [Jadan 2001]
Subunits in Rhodococcus rhodochrous: tetramer (4 * 45000, SDS-PAGE) [Jadan 2001]
Molecular weight in Rhodococcus rhodochrous: 45000 Da (4 * 45000, SDS-PAGE) [Jadan 2001]
pH optimum in Rhodococcus rhodochrous: 7 [Jadan 2001]
Thermal stability in Rhodococcus rhodochrous: 50 °C (50% loss of activity after 50 min) [Jadan 2001]
Stability in Rhodococcus rhodochrous: enzyme rapidly loses activity in dilute solutions, below 2 mg/ml, without stabilizer [Jadan 2001]

Protein in Rhodococcus sp.: 400 [Jadan 2001]
Substrates and products in Rhodococcus sp.: 4-hydroxybenzoate + NADH + O2 -> protocatechuate + NAD+ + H2O [Jadan 2001]; 4-hydroxybenzoate + NADPH + O2 -> protocatechuate + NADP+ + H2O [Jadan 2001]
Cofactors in Rhodococcus sp.: FAD (Km: 440 nM) [Jadan 2001]; NADH [Jadan 2001]; NADPH [Jadan 2001]
KM in Rhodococcus sp.: 0.0033 mM for 4-hydroxybenzoate [Jadan 2001]; 0.0139 mM for NADH [Jadan 2001]
Subunits in Rhodococcus sp.: tetramer (4 * 45000, SDS-PAGE) [Jadan 2001]
Molecular weight in Rhodococcus sp.: 45000 Da (4 * 45000, SDS-PAGE) [Jadan 2001]
pH optimum in Rhodococcus sp.: 7.4 [Jadan 2001]
pH stability in Rhodococcus sp.: 7-7.5 (optimal stability) [Jadan 2001]
Thermal stability in Rhodococcus sp.: 50 °C (50% loss of activity after 37 min) [Jadan 2001]
Stability in Rhodococcus sp.: enzyme rapidly loses activity in dilute solutions, below 2 mg/ml, without stabilizer [Jadan 2001]

Protein in Xanthomonas campestris: Xanthomonas campestris pv. campestris [Wang 2015]
Natural substrates and products in Xanthomonas campestris: 4-hydroxybenzoate + NADPH + H+ + O2 -> protocatechuate + NADP+ + H2O [Wang 2015]
Substrates and products in Xanthomonas campestris: no activity with 2-hydroxybenzoate and 3-hydroxybenzoate [Wang 2015]
Cofactors in Xanthomonas campestris: NADPH [Wang 2015]
Expression in Xanthomonas campestris: up-regulated (enzyme expression is induced by 4-hydroxybenzoate via the transcriptional activator PobR. Addition of radish and cabbage hydrolysates to culture significantly induces the expression of the enzyme via PobR) [Wang 2015]
Names used in Xanthomonas campestris: 4-HBA 3-hydroxylase [Wang 2015]; 4-HBA 3-monooxygenase [Wang 2015]; PobA [Wang 2015]

Protein in Alcaligenes sp. PPH: studied in [Ceveryshetty 2007]
Natural substrates and products in Alcaligenes sp. PPH: 4-hydroxybenzoate + NADPH + H+ + O2 -> protocatechuate + NADP+ + H2O [Ceveryshetty 2007]
Substrates and products in Alcaligenes sp. PPH: the enzyme also shows low activities with 2- and 3-hydroxybenzoate as well as D-glucose [Ceveryshetty 2007]
Cofactors in Alcaligenes sp. PPH: FAD [Ceveryshetty 2007]; NADPH [Ceveryshetty 2007]
Specific activity in Alcaligenes sp. PPH: 0.016 µmol/min/mg (at pH 7.5, temperature not specified in the publication) [Ceveryshetty 2007]
Names used in Alcaligenes sp. PPH: 4-HBA 3-hydroxylase [Ceveryshetty 2007]

Protein in Pseudomonas sp. PPD: studied in [Ceveryshetty 2007]
Natural substrates and products in Pseudomonas sp. PPD: 4-hydroxybenzoate + NADPH + H+ + O2 -> protocatechuate + NADP+ + H2O [Ceveryshetty 2007]
Substrates and products in Pseudomonas sp. PPD: the enzyme also shows low activities with 2- and 3-hydroxybenzoate as well as D-glucose [Ceveryshetty 2007]
Cofactors in Pseudomonas sp. PPD: FAD [Ceveryshetty 2007]; NADPH [Ceveryshetty 2007]
Specific activity in Pseudomonas sp. PPD: 0.281 µmol/min/mg (at pH 7.5, temperature not specified in the publication) [Ceveryshetty 2007]
Names used in Pseudomonas sp. PPD: 4-HBA 3-hydroxylase [Ceveryshetty 2007]

References:
[Husain 1978] Husain, M.; Schopfer, L.M.; Massey, V. p-Hydroxybenzoate hydroxylase and melilotate hydroxylase (1978), Methods Enzymol., 53, 543-558.
[Shoun 1983] Shoun, H.; Arima, K.; Beppu, T. Inhibition of p-hydroxybenzoate hydroxylase by anions: possible existence of two anion-binding sites in the site for reduced nicotinamide adenine dinucleotide phosphate (1983), J. Biochem., 93, 169-176.
[Shoun 1980] Shoun, H.; Beppu, T.; Arima, K. An essential arginine residue at the substrate-binding site of p-hydroxybenzoate hydroxylase (1980), J. Biol. Chem., 255, 9319-9324.
[Jadan 2001] Jadan, A.P.; van Berkel, W.J.H.; Golovleva, L.A.; Golovlev, E.L. Purification and properties of p-hydroxybenzoate hydroxylases from Rhodococcus strains (2001), Biochemistry (Moscow), 66, 898-903.
[Fernandez 1995] Fernandez, J.; Dimarco, A.A.; Ornston, L.N.; Harayama, S. Purification and characterization of Acinetobacter calcoaceticus 4-hydroxybenzoate 3-hydroxylase after its overexpression in Escherichia coli (1995), J. Biochem., 117, 1261-1266.
[Suarez 1995] Suarez, M.; Martin, M.; Ferrer, E.; Garrido-Pertierra, A. Purification and characterization of 4-hydroxybenzoate 3-hydroxylase from a Klebsiella pneumoniae mutant strain (1995), Arch. Microbiol., 164, 70-77.
[Sterjiades 1993] Sterjiades, R. Properties of NADH/NADPH-dependent p-hydroxybenzoate hydroxylase from Moraxella sp (1993), Biotechnol. Appl. Biochem., 17, 77-90.
[Bertani 2001] Bertani, I.; Kojic, M.; Venturi, V. Regulation of the p-hydroxybenzoic acid hydroxylase gene (pobA) in plant-growth-promoting Pseudomonas putida WCS358 (2001), Microbiology, 147, 1611-1620.
[Ceveryshetty 2007] Ceveryshetty, J.; Suvekbala, V.; Varadamshetty, G.; Phale, P.S. Metabolism of 2-, 3- and 4-hydroxybenzoates by soil isolates Alcaligenes sp. strain PPH and Pseudomonas sp. strain PPD (2007), FEMS Microbiol. Lett., 268, 59-66 .
[Wang 2015] Wang, J.-Y.; Zhou, L.; Chen, B.; Sun, S.; Zhang, W.; Li, M.; Tang, H.; Jiang, B.-L.; Tang, J.L.; He, Y.-W. A functional 4-hydroxybenzoate degradation pathway in the phytopathogen Xanthomonas campestris is required for full pathogenicity (2015), Sci. Rep., 5, 18456 .
[Lazar 2019a] Lazar, J.T.; Shuvalova, L.; Rosas-Lemus, M.; Kiryukhina, O.; Satchell, K.J.F.; Minasov, G. Structural comparison of p-hydroxybenzoate hydroxylase (PobA) from Pseudomonas putida with PobA from other Pseudomonas spp. and other monooxygenases (2019), Acta Crystallogr. F Struct. Biol. Commun., 75, 507-514 .
[Lazar 2019b] Lazar, J.T.; Shuvalova, L.; Rosas-Lemus, M.; Kiryukhina, O.; Satchell, K.J.F.; Minasov, G. Structural comparison of p-hydroxybenzoate hydroxylase (PobA) from Pseudomonas putida with PobA from other Pseudomonas spp. and other monooxygenases (2019), Acta Crystallogr. Sect. F, 75, 507-514 .
[Westphal 2021] Westphal, A.H.; Tischler, D.; van Berkel, W.J.H. Natural diversity of FAD-dependent 4-hydroxybenzoate hydroxylases (2021), Arch. Biochem. Biophys., 702, 108820 .
[Westphal 2018] Westphal, A.H.; Tischler, D.; Heinke, F.; Hofmann, S.; Groening, J.A.D.; Labudde, D.; van Berkel, W.J.H. Pyridine nucleotide coenzyme specificity of p-hydroxybenzoate hydroxylase and related flavoprotein monooxygenases (2018), Front. Microbiol., 9, 3050 .